alpha-muurolene synthase
Rhea reaction RHEA:33103

Enzyme classification: EC 4.2.3.125, alpha-muurolene synthase
Equation: (2E,6E)-farnesyl diphosphate = alpha-muurolene + diphosphate
Left side:
- (2E,6E)-farnesyl diphosphate [2-trans,6-trans-farnesyl diphosphate(3−)]: CHEBI:175763; formula C15H25O7P2, charge -3; SMILES CC(C)=CCC/C(C)=C/CC/C(C)=C/COP(=O)([O-])OP(=O)([O-])[O-]
Right side:
- alpha-muurolene [α-muurolene]: CHEBI:64797; formula C15H24, charge 0; SMILES CC1=C[C@@H]2[C@H](CC1)C(C)=CC[C@H]2C(C)C
- diphosphate [diphosphate(3−)]: CHEBI:33019; formula HO7P2, charge -3; SMILES O=P([O-])([O-])OP(=O)([O-])O
Reaction SMILES (left to right): CC(C)=CCC/C(C)=C/CC/C(C)=C/COP(=O)([O-])OP(=O)([O-])[O-]>>[H][C@@]12C=C(C)CC[C@]1([H])C(C)=CC[C@H]2C(C)C.O=P([O-])([O-])OP(=O)([O-])O
Status: approved, chemically balanced.
Cross-references: MetaCyc RXN-8599; KEGG R10004

Enzymes curated in Swiss-Prot (11 proteins, 7 organisms):
- Badhamia polycephala (Many-headed slime mold) (Physarum polycephalum): TPS4, Terpene synthase 4 (P9WEY4; physiological direction left-to-right; experimental; PMID:31839833); TPS1, Terpene synthase 1 (P9WEY7; physiological direction left-to-right; experimental; PMID:31839833)
- Boreostereum vibrans (Stereum vibrans): BvCS, Delta-cadinol synthase (A0A3G1HQN7; physiological direction left-to-right; experimental; PMID:27038475)
- Coprinopsis cinerea (strain Okayama-7 / 130 / ATCC MYA-4618 / FGSC 9003) (Inky cap fungus) (Hormographiella aspergillata): COP3, Alpha-muurolene synthase (A8NE23; experimental; PMID:19400802, PMID:20889795)
- Cyclocybe aegerita (Black poplar mushroom) (Agrocybe aegerita): Agr1, Sesquiterpene synthase Agr1 (A0A5Q0QRJ3; physiological direction left-to-right; experimental; PMID:32233445); Agr3, Sesquiterpene synthase Agr3 (A0A5Q0QU70; physiological direction left-to-right; experimental; PMID:32233445)
- Helianthus annuus (Common sunflower): CS, Alpha-copaene synthase (Q4U3F6; physiological direction left-to-right; experimental; PMID:19580670)
- Postia placenta (strain ATCC 44394 / Madison 698-R) (Brown rot fungus) (Poria monticola): STS-01, Sesquiterpene synthase 1 (A0A348B779; physiological direction left-to-right; experimental; PMID:30105900); STS-02, Sesquiterpene synthase 2 (A0A348B780; physiological direction left-to-right; experimental; PMID:30105900); STS-10, Sesquiterpene synthase 10 (B8PD44; physiological direction left-to-right; experimental; PMID:30105900)
- Zea mays (Maize): TPS10, (E)-beta-farnesene synthase (Q2NM15; physiological direction left-to-right; experimental; PMID:16418295)

Literature: PMID:19580670, PMID:19400802, PMID:20889795
